COX19: pathway-derived functional interactions
Reactome functional interaction network. Organism: Homo sapiens.

- COX19 acts on [catalysis, same complex] COA3.
- COX19 acts on [catalysis] CMC1, COA1, COX14, COX17, COX20, COX4I1, COX4I2, COX5A, COX6C, COX7B, COX7C, COX8A, COX8C, MT-CO1, MT-CO2, SMIM20, SURF1, TIMM21, TMEM177.
- COX19 is acted on by [catalysis] CHCHD4, GFER.
- COX19 is functionally linked, without direction, to [same complex] COA5, COQ10A, COQ10B, COX11, COX15, COX16, SCO1, SCO2.